MNXR135057: GTP:RNA guanylyltransferase (DNA-directed)

Reaction: GTP (MNXM1103553) = diphosphate (MNXM11)
Not balanced or not checked.
EC numbers: 2.7.7.48 (RNA-directed RNA polymerase); 2.7.7.6 (DNA-directed RNA polymerase)

The same reaction in each source database:
- ModelSEED rxn05846 (GTP:RNA guanylyltransferase (DNA-directed); GTP:RNA guanylyltransferase (RNA-directed); Guanosine 5'-triphosphate:RNA nucleotidyltransferase (DNA-directed); R00441): GTP = PPi
